Pathway figure: Adenylating enzymes can operate on diverse substrates, enhancing the potential for identifying new examples of luciferase activity
Paper: Enzymatic promiscuity and the evolution of bioluminescence. Spencer T. Adams, et al. FEBS J. ;287(7):1369-1380. PMC7217382, F6

Caption: Adenylating enzymes can operate on diverse substrates, enhancing the potential for identifying new examples of luciferase activity. a) The plant Arabidopsis thaliana encodes enzymes related to fatty acyl-CoA synthetases that operate on bulky intermediates in the jasmonate biosynthetic pathway. For example, the enzyme At5g63380 can catalyze the conversion of 12-oxo-phytodienoic acid (OPDA) to OPDA-CoA; b) Fridericia earthworms possess an as-yet unidentified ATP-dependent luciferase activity based on a structurally distinct luciferin. The site of oxidation is shown in red.
